TRNA modification in Salmonella paratyphi A (strain AKU_12601)

Class: tRNA modification

Member: tRNA-cytidine(32) 2-sulfurtransferase, gene ttcA (SSPA1141), UniProt B5BJ71, EC 2.8.1.-
  cytidine(32) in tRNA + S-sulfanyl-L-cysteinyl-[cysteine desulfurase] + AH2 + ATP => 2-thiocytidine(32) in tRNA + L-cysteinyl-[cysteine desulfurase] + A + AMP + diphosphate + H(+) [RHEA:57048]
  Cofactors: Mg(2+), [4Fe-4S] cluster
  Location: Cytoplasm
  Function: Catalyzes the ATP-dependent 2-thiolation of cytidine in position 32 of tRNA, to form 2-thiocytidine (s(2)C32). The sulfur atoms are provided by the cysteine/cysteine desulfurase (IscS) system.
  Evidence for the pathway: by sequence model
Member: Sulfur carrier protein TusA, gene tusA (SSPA3200), UniProt B5BHL9
  Location: Cytoplasm
  Function: Sulfur carrier protein involved in sulfur trafficking in the cell. Part of a sulfur-relay system required for 2-thiolation during synthesis of 2-thiouridine of the modified wobble base 5-methylaminomethyl-2-thiouridine (mnm(5)s(2)U) in tRNA. Interacts with IscS and stimulates its cysteine desulfurase activity. Accepts an activated sulfur from IscS, which is then transferred to TusD, and thus determines the direction of sulfur flow from IscS to 2-thiouridine formation. Also appears to be involved in sulfur transfer for the biosynthesis of molybdopterin.
  Evidence for the pathway: by sequence model
